# rno-miR-132-3p

Organism: Rattus norvegicus
Source: miRTarBase
Content: experimentally tested microRNA to target interactions; genes are those of the organism named

Repressed targets with strong evidence (10):
- Arhgap32 (Rho GTPase activating protein 32): GFP reporter assay, Immunocytochemistry, Luciferase reporter assay, Northern blot, qRT-PCR, Western blot (site AACAGTCCACTGTCCAGCAGAGG); PMID 16260724
- Mapk1 (mitogen activated protein kinase 1): ELISA, Luciferase reporter assay, qRT-PCR, Western blotting (site ACUGUGCUAUUGCAUGACUGUUA); PMID 33093897
- Pten (phosphatase and tensin homolog): Immunoblot, Luciferase reporter assay, qRT-PCR; PMID 22431733; Immunocytochemistry, Luciferase reporter assay, Western blot; PMID 23585551, 33691628
- Rasa1 (RAS p21 protein activator 1): Immunoblot, Luciferase reporter assay, qRT-PCR (site UAAACAUGACCAUUUGACUGUUC); PMID 22431733
- Cyp2e1 (cytochrome P450, family 2, subfamily e, polypeptide 1): Luciferase reporter assay (site aucccuuaaacuau GACUGUU u); PMID 23920219
- Foxo3 (forkhead box O3): Immunocytochemistry, Luciferase reporter assay, Western blot (site UCCUAACCCAGCAGAGACUGUUA); PMID 23585551
- Mecp2 (methyl CpG binding protein 2): Western blot; Western blot, Other; PMID 17994015, 19843474
- Grin2a (glutamate ionotropic receptor NMDA type subunit 2A): Western blot; PMID 19958814
- Rem1 (RRAD and GEM like GTPase 1): Luciferase reporter assay, qRT-PCR; PMID 25925428
- Lrrfip1 (LRR binding FLII interacting protein 1): Immunohistochemistry, Luciferase reporter assay, Microarray, qRT-PCR (site 5'ugcuuuaaguuaUAGACUGUUa3'); PMID 23880186
